EC 2.7.1.220: D-erythronate 4-kinase (BRENDA)
MetaCyc pathways: D-erythronate degradation I

Protein:
- denK (B0TBI9); Heliomicrobium modesticaldum, Heliomicrobium modesticaldum ATCC 51547 [Zhang 2016]

Substrates and products:
- ATP + 4-hydroxy-L-threonine -> ADP + 4-phospho-L-threonine; Heliomicrobium modesticaldum, Heliomicrobium modesticaldum ATCC 51547 [Zhang 2016]
- ATP + D-erythronate -> ADP + 4-phospho-D-erythronate; Heliomicrobium modesticaldum, Heliomicrobium modesticaldum ATCC 51547 [Zhang 2016]
- ATP + D-threonate -> ADP + 4-phospho-D-threonate; Heliomicrobium modesticaldum, Heliomicrobium modesticaldum ATCC 51547 [Zhang 2016]

KM:
- 0.081 mM for D-erythronate (pH 8.0, 25°C); Heliomicrobium modesticaldum [Zhang 2016]
- 3.2 mM for D-threonate (pH 8.0, 25°C); Heliomicrobium modesticaldum [Zhang 2016]
- 44 mM for 4-hydroxy-L-threonine (pH 8.0, 25°C); Heliomicrobium modesticaldum [Zhang 2016]

kcat:
- 12 s-1 for D-threonate (pH 8.0, 25°C); Heliomicrobium modesticaldum [Zhang 2016]
- 16 s-1 for D-erythronate (pH 8.0, 25°C); Heliomicrobium modesticaldum [Zhang 2016]
- 41 s-1 for 4-hydroxy-L-threonine (pH 8.0, 25°C); Heliomicrobium modesticaldum [Zhang 2016]

kcat/KM:
- 0.94 mM-1 s-1 for 4-hydroxy-L-threonine (pH 8.0, 25°C); Heliomicrobium modesticaldum [Zhang 2016]
- 190 mM-1 s-1 for D-erythronate (pH 8.0, 25°C); Heliomicrobium modesticaldum [Zhang 2016]
- 3.8 mM-1 s-1 for D-threonate (pH 8.0, 25°C); Heliomicrobium modesticaldum [Zhang 2016]

Names used:
- denK; Heliomicrobium modesticaldum [Zhang 2016]

References:
[Zhang 2016] Zhang, X.; Carter, M.; Vetting, M.; Francisco, B.; Zhao, S.; Al-Obaidi, N.; Solbiati, J.; Thiaville, J.; Crecy-Lagard, V.; Jacobson, M.; Almo, S.; Gerlt, J. Assignment of function to a domain of unknown function DUF1537 is a new kinase family in catabolic pathways for acid sugars (2016), Proc. Natl. Acad. Sci. USA, 113, E4161-E4169 .